# The Phosphate Transporter Regulator Tmem174 (Tmem174) Family (TC 8.A.193)

Transporter Classification Database family. Class 8: Accessory Factors Involved in Transport; subclass 8.A: Auxiliary transport proteins. 4 transport systems.

8.A.193.1.1  Tmem174 of 243 aas and 2 adjacent N-terminal TMSs. Tmem174 is localized in the renal proximal tubules and interacts with NaPi2a, but not NaPi2c. In Tmem174-knockout (KO) mice, the serum FGF23 concentration was markedly increased. Tmem174-KO mice exhibit reduced NaPi2a responsiveness to FGF23 and PTH administration (see family description). A dietary Pi load caused marked hyperphosphatemia and abnormal NaPi2a regulation in Tmem174-KO mice. Thus, Tmem174 is thought to be associated with FGF23 induction in bones and the regulation of NaPi2a to prevent an increase in the plasma Pi concentration due to a high Pi load and kidney injury (Sasaki et al. 2022).
Example: Tmem174 of Homo sapiens
Protein: TMEM174 (Q8WUU8) - Transmembrane protein 174 - Homo sapiens (Human) - 3 TMS - Endoplasmic reticulum membrane / Multi-pass membrane protein

8.A.193.1.2  Uncharacterized Tmem174 hoomologue of 272 aas and 2 N-terminal TMSs (Gaither et al. 2018).
Example: UP of Coryphaenoides rupestris (roundnose grenadier)
Protein: KAG7249990.1 - hypothetical protein CRUP_038887 - Coryphaenoides rupestris - 2 TMS

8.A.193.1.3  Transmembrane protein 174, Tmem174, of 258 aas and 2 N-terminal TMSs.
Example: Tmem174 of Salarias fasciatus (jewelled blenny)
Protein: XP_029941518.1 - transmembrane protein 174 - Salarias fasciatus - 2 TMS

8.A.193.1.4  Uncharacterizaed protein of 161 aas and 2 adjacent TMSs in the C-terminal half of the protein.
Example: UP of Nibea albiflora (white flower croaker)
Protein: KAG8010605.1 - hypothetical protein GBF38_009734 - Nibea albiflora - 2 TMS